Reaction: ATP <-> Diphosphate + pppA2'p5'A2'p5'A (SABIO-RK)

Homo sapiens: 2'-5' oligoadenylate synthase (EC 2.7.7.84).
  - ATP => pppA2'p5'A2'p5'A + Diphosphate; rate law Michaelis-Menten; recombinant; pH 7, 30 °C; Vmax 0.0012 M, kcat 5 s^-1, Km(ATP) 0.00218 M, concentration(ATP) 0 to 0.005 M, concentration(unknown compound) 0.002 mg/ml
Homo sapiens: 2'-5' oligoadenylate synthase (EC 2.7.7.84), OAS1 (P00973). Source: Characterization of the 2'-5'-oligoadenylate synthetase ubiquitin-like family (PMID 12799444).
  - ATP => pppA2'p5'A2'p5'A + Diphosphate; cofactor dsRNA; rate law Michaelis-Menten; recombinant; pH 7.5, 37 °C; Km(ATP) 0.00031 M, kcat 7.2 s^-1
  - ATP => pppA2'p5'A2'p5'A + Diphosphate; cofactor dsRNA; rate law Michaelis-Menten; recombinant; pH 7.5, 37 °C; concentration(dsRNA) 0 to 0.13 mg/ml, Km(dsRNA) 0.0014 mg/ml
  - ATP => pppA2'p5'A2'p5'A + Diphosphate; cofactor dsRNA; rate law Michaelis-Menten; recombinant; pH 7.5, 37 °C; concentration(dsRNA) 0 to 0.13 mg/ml, Km(dsRNA) 0.025 mg/ml
Homo sapiens: 2'-5' oligoadenylate synthase (EC 2.7.7.84), OAS2 (P29728). Source: Enzymatic characteristics of recombinant medium isozyme of 2'-5' oligoadenylate synthetase (PMID 9880569).
  - ATP => Diphosphate + pppA2'p5'A2'p5'A; tissue DAUDI cell; activated by dsRNA; cofactor Mg2+; rate law Michaelis-Menten; recombinant; pH 7.4, 30 °C; Km(ATP) 0.0021 M, concentration(Mg2+) 0.02 M, concentration(unknown compound) 0.0008 mg/ml, concentration(ATP) 0 to 0.01 M, kcat 7 s^-1, concentration(dsRNA) 0.05 mg/ml
Mus musculus: 2'-5' oligoadenylate synthase (EC 2.7.7.84), Oasl2 (Q9Z2F2). Source: Characterization of the 2'-5'-oligoadenylate synthetase ubiquitin-like family (PMID 12799444).
  - ATP => Diphosphate + pppA2'p5'A2'p5'A; tissue L-929 cell; cofactor dsRNA; rate law Michaelis-Menten; recombinant; pH 7.5, 37 °C; kcat 0.39 s^-1, Km(ATP) 0.00066 M
  - ATP => Diphosphate + pppA2'p5'A2'p5'A; tissue L-929 cell; cofactor dsRNA; rate law Michaelis-Menten; recombinant; pH 7.5, 37 °C; Km(dsRNA) 0.00013 mg/ml, concentration(dsRNA) 0 to 0.004 mg/ml